Organism: Homo sapiens

Regulation collected from pathway and interaction resources:
- DSC1 (Desmocollin-1) acts on [this gene product] [CellChatDB, ICELLNET, connectomeDB2020; PMID 27298358]
- DSC2 (Desmocollin-2) acts on [this gene product] [CellChatDB, ICELLNET, connectomeDB2020; PMID 27298358]
- DSC3 (Desmocollin-3) acts on [this gene product] [CellChatDB, ICELLNET, connectomeDB2020; PMID 27298358]
- EFNB1 (Ephrin-B1) acts on [this gene product] [Cellinker; PMID 32589946]
- FOXN1 (Forkhead box protein N1) represses transcription of [this gene product] [GEREDB, SIGNOR, TRRUST, DoRothEA confidence D; PMID 19683850]
- HOXC13 (Homeobox protein Hox-C13) represses transcription of [this gene product] [GEREDB, SIGNOR, TRRUST, DoRothEA confidence D; PMID 19683850]
- LEF1 (Lymphoid enhancer-binding factor 1) represses transcription of [this gene product] [GEREDB, Pavlidis2021, SIGNOR, TRRUST, DoRothEA confidence D; PMID 19683850]
- SMAD1 (SMAD family member 1) induces transcription of [this gene product] [ExTRI, NTNU.Curated; PMID 18692037]
- SMAD2 (SMAD family member 2) induces transcription of [this gene product] [NTNU.Curated; PMID 18692037]
- SMAD3 (SMAD family member 3) induces transcription of [this gene product] [NTNU.Curated; PMID 18692037]
- SMAD4 (SMAD family member 4) induces transcription of [this gene product] [ExTRI, NTNU.Curated; PMID 18692037]
- SMAD5 (SMAD family member 5) induces transcription of [this gene product] [ExTRI, NTNU.Curated; PMID 18692037]

Intercellular roles and location: adhesion, cell adhesion, cell surface, desmosome, matrix adhesion, plasma membrane, plasma membrane transmembrane, receptor, transmembrane, transmembrane predicted

Target: DSG4
Identifier: Q86SJ6
Protein name: Desmoglein-4